Regulon: SufR regulon
Organism: Corynebacterium aurimucosum ATCC 700975
Source: RegPrecise 3
Regulator type: Transcription factor
Regulation mode: repressor
Size: 7 genes in 1 operons
Method: comparative genomics reconstruction; positions are relative to the first gene's start codon
Biological process: Iron-sulfur cluster biogenesis
Effector: Iron-sulfur cluster redox state
Regulator family: ArsR
Regulator locus tag: cauri_1215
Regulog: SufR - Corynebacteriaceae

Regulated operons:
- sufR-sufB-sufD-sufC-sufS-sufU-sufT. Site: TTAAGGAACACTAGTGTTGTCTAA at -57 (score 7.3). Genes: sufR (cauri_1215): Iron-sulfur cluster biogenesis transcriptional regulator SufR, ArsR family; sufB (cauri_1216): Iron-sulfur cluster assembly protein SufB; sufD (cauri_1217): Iron-sulfur cluster assembly protein SufD; sufC (cauri_1218): Iron-sulfur cluster assembly ATPase protein SufC; sufS (cauri_1219): Cysteine desulfurase (EC 2.8.1.7), SufS subfamily; sufU (cauri_1220): Iron-sulfur cluster assembly scaffold protein; sufT (cauri_1221): Predicted Fe-S cluster assembly protein.
